The signalling pathway was discovered in hepatic stellate cells (HSCs) after Sal B treatment
Salvianolic acid B-induced microRNA-152 inhibits liver fibrosis by attenuating DNMT1-mediated Patched1 methylation. Fujun Yu, et al. J Cell Mol Med. 2015 Nov;19(11):2617-2632. PMC4627567, F10

The signalling pathway was discovered in hepatic stellate cells (HSCs) after Sal B treatment. Sal B induces miR-152 up-regulation, DNA methyltransferase 1 (DNMT1) down-regulation, DNA demethylation and gene expression of Patched1 (PTCH1), and results in the suppression of epithelial-mesenchymal transition (EMT). Moreover, activated HSCs contribute to DNA methylation of PTCH1.
